# IRS1
Organism: Homo sapiens
Protein name: Insulin receptor substrate 1

Ligands in cell-cell communication lists:
- HDGFL3 (Hepatoma-derived growth factor-related protein 3): listed by Qiao 2014